Caption: Key enzymes related to lactic acid synthesis pathway.
Paper: Glucose metabolic flux distribution of Lactobacillus amylophilus during lactic acid production using kitchen waste saccharified solution. Jianguo Liu, et al. Microb Biotechnol. 2013 Nov;6(6):685-693. PMC3815935, F3
Pathway figure: Key enzymes related to lactic acid synthesis pathway
